Curated chemical-gene interactions, Comparative Toxicogenomics Database
Organism: Mus musculus

Effects on cell and tissue processes:
- the compound results in increased apoptotic chromosome condensation, in Dopaminergic Neurons, Cell Line (PMID 27510327)
- the compound results in increased positive regulation of cell death, in Dopaminergic Neurons, Cell Line (PMID 27510327)
- Ascorbic Acid inhibits the reaction [the compound results in increased positive regulation of cell death], in Dopaminergic Neurons, Cell Line (PMID 27510327)
- Dopamine deficiency inhibits the reaction [the compound results in increased positive regulation of cell death], in Dopaminergic Neurons, Cell Line (PMID 27510327)
- the compound results in decreased positive regulation of mitochondrial membrane potential, in Dopaminergic Neurons, Cell Line (PMID 27510327)
- the compound results in increased positive regulation of reactive oxygen species biosynthetic process, in Dopaminergic Neurons, Cell Line (PMID 27510327)
- Ascorbic Acid inhibits the reaction [the compound results in increased positive regulation of reactive oxygen species biosynthetic process], in Dopaminergic Neurons, Cell Line (PMID 27510327)
- Dopamine deficiency inhibits the reaction [the compound results in increased positive regulation of reactive oxygen species biosynthetic process], in Dopaminergic Neurons, Cell Line (PMID 27510327)
- the compound affects regulation of ATP metabolic process, in Dopaminergic Neurons, Cell Line (PMID 27510327)
- [the compound affects regulation of ATP metabolic process] which results in decreased abundance of Adenosine Triphosphate, in Dopaminergic Neurons, Cell Line (PMID 27510327)

Compound: 3,3'-dipropyl-2,2'-thiadicarbocyanine (MeSH C012944)
